iECUMN_1333: Lysine Metabolism
Organism: Escherichia coli UMN026
3 reactions and 3 genes.

1. Piperideine dehydrogenase (PPRDNDH), EC 1.5.1
   2 H2O + NAD+ + Piperideine → 5-Aminopentanoate + H+ + NADH  (cytosol)
   Genes: garR

2. Glutarate-semialdehyde:NAD+ oxidoreductase (OXPTNDH), EC 1.2.1.20
   H2O + NAD+ + 5-Oxopentanoate ⇌ Glutarate + 2 H+ + NADH  (cytosol)
   Genes: gabD

3. Glutaryl-CoA synthetase (GLCOAS), EC 6.2.1.6
   ATP + CoA + Glutarate → ADP + Glutaryl-CoA mitochondria + Phosphate  (cytosol)
   Genes: sucD

Genes: garR, gabD, sucD